omphalotin biosynthesis

Organisms with evidence: not recorded in this copy
Source: MetaCyc
The source copy stores no step order; order and directions below are inferred from shared metabolites.

Identifier: PWY-8156
Pathway class: Antibiotic degradation
Expected taxonomic range: Fungi

Reactions in order:
1. 9 S-adenosyl-L-methionine + an OphMA peptide => 9 S-adenosyl-L-homocysteine + an N-methylated OphMA peptide + 9 H+ (RXN-21501)
   enzyme: omphalotin methyltranferase, gene not recorded
2. an N-methylated OphMA peptide + H2O => a cleaved OphMA peptide + omphalotin A + SVMSTE hexapeptide (RXN-21502)
   enzyme: OphMA prolyl peptidase, gene not recorded
